# CD38-ITGA4-ITGB1 complex

Organism: Homo sapiens
Source: CORUM
Cell line: Chronic lymphocytic leukemia (CLL) cells
Purification: coimmunoprecipitation
Reference: PMID 22289918

Results point to a direct role for CD38 in enhancing CD49d-mediated adhesion processes in chronic lymphocytic leukemia (CLL).

Subunits (3):
- CD38 (CD38 molecule): ADP-ribosyl cyclase/cyclic ADP-ribose hydrolase 1
- ITGB1 (integrin subunit beta 1): Integrin beta-1
- ITGA4 (integrin subunit alpha 4): Integrin alpha-4

Synonyms: CD29-CD38-CD49D complex
Functions: cell adhesion; plasma membrane raft
Disease: CD49d and CD38 are independent negative prognostic markers in chronic lymphocytic leukemia (CLL). Their associated expression marks a disease subset with a highly aggressive clinical course.
